Organism: Homo sapiens

Regulation collected from pathway and interaction resources:
IRF3 (Interferon regulatory factor 3) induces transcription of [this gene product] [TransmiR; PMID 25232931]

Target: hsa-miR-576-3p
Identifier: MIMAT0004796